5'-methylthioadenosine/S-adenosylhomocysteine nucleosidase ( 5'-methylthioadenosine/S-adenosylhomocysteine nucleosidase, mtn, UniProt P0AF12)

Organism: Escherichia coli K-12
EC: 3.2.2.9
Copies in the complex: 2

Function
Catalyzes the irreversible cleavage of the glycosidic bond in both 5'-methylthioadenosine (MTA) and S-adenosylhomocysteine (SAH/AdoHcy) to adenine and the corresponding thioribose, 5'-methylthioribose and S-ribosylhomocysteine, respectively. Can also use 5'-isobutylthioadenosine, 5'-n-butylthioadenosine, S-adenosyl-D-homocysteine, decarboxylated adenosylhomocysteine, deaminated adenosylhomocysteine and S-2-aza-adenosylhomocysteine as substrates.

Reactions catalysed
S-Adenosylhomocysteine + Water => Adenine +  S-ribosyl-L-homocysteine
5'-S-methyl-5'-thioadenosine + Water => 5-Methylthioribose + Adenine
S-Adenosylhomocysteine + Water => Adenine